Ubiquitin-conjugating enzyme E2 A (gene UBE2A, UniProt P49459, HMDBP00560, locus Xq24); also called HR6A, RAD6 homolog A, Ubiquitin carrier protein A, Ubiquitin-protein ligase A, hHR6A

Organism: Homo sapiens
Type: enzyme
EC: 2.3.2.23
General function: Involved in acid-amino acid ligase activity
Specific function: Accepts ubiquitin from the E1 complex and catalyzes its covalent attachment to other proteins. In association with the E3 enzyme BRE1 (RNF20 and/or RNF40), it plays a role in transcription regulation by catalyzing the monoubiquitination of histone H2B at 'Lys-120' to form H2BK120ub1. H2BK120ub1 gives a specific tag for epigenetic transcriptional activation, elongation by RNA polymerase II, telomeric silencing, and is also a prerequisite for H3K4me and H3K79me formation. In vitro catalyzes 'Lys-11', as well as 'Lys-48'-linked polyubiquitination. Required for postreplication repair of UV-damaged DNA.
Domains: UQ_con (PF00179)

Reactions:
Adenosine triphosphate + ubiquitin + protein lysine = Adenosine monophosphate + Pyrophosphate + protein N-ubiquityllysine (experimental data)

Associated metabolites:
Adenosine monophosphate; Pyrophosphate; Adenosine triphosphate; Phosphate

Pathways:
protein ubiquitination; Ubiquitin mediated proteolysis (map04120)

Gene Ontology:
Biological process: protein autoubiquitination; positive regulation of cell proliferation; in utero embryonic development; maternal process involved in female pregnancy; response to UV; postreplication repair; protein K48-linked ubiquitination; ubiquitin-dependent protein catabolic process; protein K11-linked ubiquitination; histone H2A ubiquitination; antigen processing and presentation of peptide antigen via MHC class I
Cellular component: nuclear chromatin; cytosol; XY body; HULC complex
Function: acid-amino acid ligase activity; ligase activity, forming carbon-nitrogen bonds; ligase activity; catalytic activity; small conjugating protein ligase activity
Molecular function: ATP binding; ubiquitin-protein ligase activity
Process: post-translational protein modification; macromolecule metabolic process; metabolic process; regulation of macromolecule metabolic process; regulation of metabolic process; regulation of biological process; biological regulation; protein modification process; macromolecule modification; regulation of protein metabolic process

References:
PMID 14702039, PMID 15489334, PMID 15772651, PMID 1717990, PMID 20061386